Ortholog: 25S rRNA (uracil2634-N3)-methyltransferase
KEGG ortholog K19307
Symbol: BMT5
EC: 2.1.1.313

## Functional classification
- KEGG Orthology (KO) > Brite Hierarchies > Protein families: genetic information processing > Ribosome biogenesis
- Enzymes > 2. Transferases > 2.1  Transferring one-carbon groups > 2.1.1  Methyltransferases > 2.1.1.313  25S rRNA (uracil2634-N3)-methyltransferase
- Ribosome biogenesis > Eukaryotic type > Other ribosome biogenesis factors

## Genes in model organisms
- Saccharomyces cerevisiae (budding yeast): BMT5

## References
- Sharma S et al. Identification of novel methyltransferases, Bmt5 and Bmt6, responsible for the m3U methylations of 25S rRNA in Saccharomyces cerevisiae. Nucleic Acids Res 42:3246-60 (2014) PMID:24335083
